RAB27A-SLP3-KLC1 transport complex
Homo sapiens, CORUM

Inhibition of the Rab27a/Slp3/kinesin-1 transport compleximpairs lytic granule secretion. This multiprotein complex enables lytic granules to reach the plasma membrane and is thus essential for their release into the IS (immune synapse).

Functions: cytotoxic T cell degranulation
Disease: Rab27a deficiency is associated with impaired cytotoxic activity, unbalanced expansion, and activation of CD8 T lymphocytes and the uncontrolled macrophage activation that characterizes Griscelli syndrome type 2.
Cell line: 293T cells
Purification: anti tag coimmunoprecipitation
Reference: PMID 22308290

Subunits (3):
- KLC1 (kinesin light chain 1): Kinesin light chain 1
- RAB27A (RAB27A, member RAS oncogene family): Ras-related protein Rab-27A
- SYTL3 (synaptotagmin like 3): Synaptotagmin-like protein 3
